Organism: Vibrio cholerae serotype O1 (strain ATCC 39315 / El Tor Inaba N16961)

Member: 8-amino-7-oxononanoate synthase, gene bioF (VC_1113), UniProt Q9KSZ3, EC 2.3.1.47
  6-carboxyhexanoyl-[ACP] + L-alanine + H(+) = (8S)-8-amino-7-oxononanoate + holo-[ACP] + CO2 [RHEA:42288]
  Cofactors: pyridoxal 5'-phosphate
  Function: Catalyzes the decarboxylative condensation of pimeloyl-[acyl-carrier protein] and L-alanine to produce 8-amino-7-oxononanoate (AON), [acyl-carrier protein], and carbon dioxide.
  Evidence for the pathway: by sequence model
Member: Pimeloyl-[acyl-carrier protein] methyl ester esterase, gene bioH (VC_2718), UniProt Q9KNL4, EC 3.1.1.85
  6-carboxyhexanoyl-[ACP] methyl ester + H2O = 6-carboxyhexanoyl-[ACP] + methanol + H(+) [RHEA:42700]
  Location: Cytoplasm
  Function: The physiological role of BioH is to remove the methyl group introduced by BioC when the pimeloyl moiety is complete. It allows to synthesize pimeloyl-ACP via the fatty acid synthetic pathway through the hydrolysis of the ester bonds of pimeloyl-ACP esters.
  Evidence for the pathway: by sequence model

Sub-pathway: biotin from 7,8-diaminononanoate
Step 1 of 2: ATP-dependent dethiobiotin synthetase BioD, gene bioD (VC_1115), UniProt Q9KSZ1, EC 6.3.3.3
  (7R,8S)-7,8-diammoniononanoate + CO2 + ATP = (4R,5S)-dethiobiotin + ADP + phosphate + 3 H(+) [RHEA:15805]
  Cofactors: Mg(2+)
  Location: Cytoplasm
  Function: Catalyzes a mechanistically unusual reaction, the ATP-dependent insertion of CO2 between the N7 and N8 nitrogen atoms of 7,8-diaminopelargonic acid (DAPA, also called 7,8-diammoniononanoate) to form a ureido ring.
  Evidence for the pathway: by sequence model
Step 2 of 2: Biotin synthase, gene bioB (VC_1112), UniProt Q9KSZ4, EC 2.8.1.6
  (4R,5S)-dethiobiotin + (sulfur carrier)-SH + 2 reduced [2Fe-2S]-[ferredoxin] + 2 S-adenosyl-L-methionine = (sulfur carrier)-H + biotin + 2 5'-deoxyadenosine + 2 L-methionine + 2 oxidized [2Fe-2S]-[ferredoxin] [RHEA:22060]
  Cofactors: [4Fe-4S] cluster, [2Fe-2S] cluster
  Evidence for the pathway: by sequence model

Pathway: biotin biosynthesis (cofactor biosynthesis) in Vibrio cholerae serotype O1 (strain ATCC 39315 / El Tor Inaba N16961).
